Pathway figure: Speculative model of FGF23 gene transcriptional regulation
Paper: Skeletal secretion of FGF-23 regulates phosphate and vitamin D metabolism. L. Darryl Quarles. Nat Rev Endocrinol. ;8(5):276-286. PMC4489419, F1
Text mining of the figure suggests these Homo sapiens genes: ANK1, PTH, WNT3A, PHEX, CTNNB1, VDR, FGFR1

Caption: A speculative model of FGF23 gene transcriptional regulation. Four activating mutations or pathways (involving FGFR-1, Gαs encoded by GNAS, PTH/PTHr receptor and HMW-FGF-2) and four inactivating mutations (involving PHEX, DMP-1, E-NPP1 and ANK-1) are associated with increased FGF-23 expression in bone. Local bone-derived factors that are linked to mineralization are shown on the right-hand side. ANK-1 and E-NPP1 regulate the transport and biosynthesis of pyrophosphate, and TNAP regulates the conversion of pyrophosphate to phosphate in the extracellular matrix mineralization process, whereas both PHEX and DMP-1 regulate bone mineralization through mechanisms that remain to be fully elucidated. Evidence exists in osteoblasts derived from the Hyp mouse model that defective mineralization is linked to the activation of FGFR-1 as well as HMW-FGF-2 integrative nuclear signaling pathways. The left-hand side of the figure shows systemic factors involved in FGF-23 regulation. 1,25-dihydroxyvitamin D is an important regulator of FGF-23 expression, acting through the VDR and VDRE. PTH can also stimulate FGF-23 through a sclerostin-dependent mechanism involving the Wnt–β-catenin pathway, or through stimulation of GNAS and cAMP-dependent signaling pathways, as well as indirectly through stimulation of 1,25-dihydroxyvitamin D. Intrinsic and systemic factors are integrated at the levels of cis-acting elements in the proximal FGF23 promoter that remain to be elucidated. A question mark (?) indicates areas of uncertainty. Abbreviations: Hyp, mouse model of X-linked hypophosphatemic rickets; PO4, phosphate; PPi, pyrophosphate; TK, tyrosine kinase.
